Targeting INMT and interrupting its methylation pathway for the treatment of castration resistant prostate cancer
Targeting INMT and interrupting its methylation pathway for the treatment of castration resistant prostate cancer. Shangwei Zhong, et al. J Exp Clin Cancer Res. 2021;40:307. PMC8482636, F7

Schematic representation of the role and regulation of INMT in CRPC. The underlying mechanisms by which INMT promotes lethal prostate cancer development (left panel), and the therapeutic strategies based on targeting INMT or SMYD3 or/and the combination of INMT or SMYD3 inhibition with INMT methylation substrates (right panel)

Possible Homo sapiens genes, matched automatically to the figure's text: SMYD3, INMT, MSC
